ZC3HAV1L
Organism: Homo sapiens
Identifier: Q96H79
Protein name: Zinc finger CCCH-type antiviral protein 1-like

Regulation collected from pathway and interaction resources:
- ATM (Serine-protein kinase ATM) acts on ZC3HAV1L [SPIKE; PMID 17525332]
- ATR (Serine/threonine-protein kinase ATR) acts on ZC3HAV1L [SPIKE; PMID 18077418]
- FOXP3 (Forkhead box protein P3) regulates transcription of ZC3HAV1L [HTRIdb; PMID 20554955]

Intercellular roles and location: intracellular